The Core Notch Signaling Pathway is mediated by regulated proteolysis
The Canonical Notch Signaling Pathway: Unfolding the Activation Mechanism. Raphael Kopan, et al. Cell. ;137(2):216-233. PMC2827930, F2

The Core Notch Signaling Pathway is mediated by regulated proteolysis. Upon translation, the Notch protein is glycosylated by O-fut and Rumi, which are essential for the production of a functional receptor. The mature receptor is produced after proteolytic cleavage by PC5/furin at Site 1 (S1) and thereafter targeted to the cell surface as a heterodimer held together by non-covalent interactions. In cells expressing Fringe, the O-fucose is extended by the glycosyltransferase activity of Fringe, altering the ability of specific ligands to activate Notch. The Notch receptor is activated by binding to a ligand presented by a neighboring cell. Endocytosis and membrane trafficking regulate ligand and receptor availability at the cell surface. Ligand endocytosis is also thought to generate sufficient force to promote a conformational change that exposes Notch to cleavage at site S2 by ADAM metalloproteases (perhaps following heterodimer dissociation at S1). Juxtamembrane cleavage at S2 generates the membrane-anchored NEXT (Notch extracellular truncation) fragment, which is a subtrate for the γ-secretase complex. γ-secretase cleaves the Notch TMD progressively (from site S3 to S4; see ) to release NICD (Notch intracellular domain) and Nβ peptides. γ-secretase cleavage can occur at the cell surface or in endosomal compartments however cleavage at the membrane favors the production of more stable form of NICD (see text for details). In the absence of NICD, the DNA-binding protein CSL associates with ubiquitous corepressor (Co-R) proteins and histone deacetylases (HDACs) to repress transcription of target genes. When NICD enters the nucleus, its binding to CSL may trigger an allosteric change that facilitates displacement of transcriptional repressors. Mastermind (MAM) then recognizes the NICD/CSL interface, and this tri-protein complex recruits coactivators (Co-A) to activate transcription.
